Organism: Bacillus subtilis 168
Source: SubtiWiki

Genes in order:
1. gbsA (BSU_31060): glycine betaine-aldehyde dehydrogenase
2. gbsB (BSU_31050): choline dehydrogenase (FAD-dependent)

Repressed by: gbsR
Sigma factor: sigA

Operon: gbsA to gbsB operon
